Reaction: 2 Reduced acceptor (MNXM1102419) + a carotenoid phi-end derivative (MNXM742261) = a carotenoid beta-end derivative (MNXM742260) + 2 Acceptor (MNXM8975)
Not balanced or not checked.

The same reaction in each source database:
- KEGG: Carotenoid beta-end group + 2 Acceptor <=> Carotenoid phi-end group + 2 Reduced acceptor

Names: carotenoid beta-ring:acceptor oxidoreductase/methyltranferase (phi-ring forming); carotenoid phi-ring synthase
EC numbers: 1.3.99.39 (carotenoid phi-ring synthase)
Source identifiers: KEGG R12115
MetaNetX MNXR163652
